A compound

Properties
* Formula: C6H5Cl5
* Exact mass: 251.8834
* Mol weight: 254.36

Reactions
* Lindane <=> this compound + Hydrochloric acid (R05386, EC 4.5.1.-)
* this compound <=> 1,3,4,6-Tetrachloro-1,4-cyclohexadiene + Hydrochloric acid (R05387, EC 4.5.1.-)

Pathways
* Chlorocyclohexane and chlorobenzene degradation (map00361)
* Microbial metabolism in diverse environments (map01120)

The compound described above: gamma-Pentachlorocyclohexene
KEGG compound C06596

Cross-references
* CAS: 319-94-8
* PubChem: 8822
* ChEBI: 142492
* J-GLOBAL: J818.175F
